Pathway figure: Anti-inflammatory activity of Ep-ME when targeting TAK1 in the AP-1 signaling pathway
Paper: Euodia pasteuriana Methanol Extract Exerts Anti-Inflammatory Effects by Targeting TAK1 in the AP-1 Signaling Pathway. Jianmei Zhang, et al. Molecules. 2020 Dec;25(23):5760. PMC7730574, F5
Candidate Homo sapiens genes, from OCR of the figure and alias matching: TLR2, TLR4, TLR3, MYD88, IRAK4, IRAK1, JUN

Caption: Schematic diagram of the anti-inflammatory activity of Ep-ME when targeting TAK1 in the AP-1 signaling pathway.
